A compound

Properties:
* Formula: C21H20O11
* Exact mass: 448.1006
* Mol weight: 448.38

Classification:
* Lipids > PK  Polyketides > PK12 Flavonoids > PK1212 Chalcones and dihydrochalcones
* Phytochemical compounds > Flavonoids > Flavonoids > Chalcones

Name of this compound: Carthamone
KEGG compound C08598

Cross-references:
* PubChem: 10791
* LIPIDMAPS: LMPK12120410
* KNApSAcK: C00002372
* NIKKAJI: J107.411C
